# Polycarpine
KEGG compound C09610

Properties:
* Formula: C21H23NO6
* Exact mass: 385.1525
* Mol weight: 385.41

Cross-references:
* CAS: 63490-92-6
* PubChem: 11801
* KNApSAcK: C00001904
* NIKKAJI: J412.161I
